# hsa-miR-760
Organism: Homo sapiens
Identifier: MIMAT0004957

Regulation collected from pathway and interaction resources:
MYCN (N-myc proto-oncogene protein) induces transcription of hsa-miR-760 [TransmiR; PMID 27167114]